One subsystem of Konduru2020 - Genome-scale metabolic reconstruction and in silico analysis of rice leaf blight pathogen, Xanthomonas oryzae (BioModels MODEL1912100001), a genome-scale metabolic model of Xanthomonas oryzae: 15 reactions and 13 genes.

- ATP + 5-Phospho-alpha-D-ribose 1-diphosphate -> Diphosphate + 1-(5-Phosphoribosyl)-ATP in the cytosol or cell or cytosol. ATP phosphoribosyltransferase (EC 2.4.2.17), encoded by XOO2255.
- H2O + 1-(5-Phosphoribosyl)-ATP -> H+ + Diphosphate + 1-(5-Phosphoribosyl)-AMP in the cytosol or cell or cytosol. Phosphoribosyl-ATP pyrophosphatase (EC 3.6.1.31), encoded by XOO2262.
- H2O + 1-(5-Phosphoribosyl)-AMP -> 1-(5-Phosphoribosyl)-5-[(5-phosphoribosylamino)methylideneamino]imidazole-4-carboxamide in the cytosol or cell or cytosol. Phosphoribosyl-AMP cyclohydrolase (EC 3.5.4.19), encoded by XOO2262.
- 1-(5-Phosphoribosyl)-5-[(5-phosphoribosylamino)methylideneamino]imidazole-4-carboxamide -> 5-[(5-phospho-1-deoxyribulos-1-ylamino)methylideneamino]-1-(5-phosphoribosyl)imidazole-4-carboxamide in the cytosol or cell or cytosol. 1-(5-phosphoribosyl)-5-[(5-phosphoribosylamino)methylideneamino)imidazole-4-carboxamide isomerase (EC 5.3.1.16), encoded by XOO2260.
- L-Glutamine + 5-[(5-phospho-1-deoxyribulos-1-ylamino)methylideneamino]-1-(5-phosphoribosyl)imidazole-4-carboxamide -> 5-Amino-1-(5-Phospho-D-ribosyl)imidazole-4-carboxamide + D-erythro-1-(Imidazol-4-yl)glycerol 3-phosphate + L-Glutamate + H+ in the cytosol or cell or cytosol. IMGPS (EC 4.1.3.-), encoded by XOO2261 and XOO2259.
- D-erythro-1-(Imidazol-4-yl)glycerol 3-phosphate -> H2O + 3-(Imidazol-4-yl)-2-oxopropyl phosphate in the cytosol or cell or cytosol. Imidazoleglycerol-phosphate dehydratase (EC 4.2.1.19), encoded by XOO2258.
- L-Glutamate + 3-(Imidazol-4-yl)-2-oxopropyl phosphate -> 2-Oxoglutarate + L-Histidinol phosphate in the cytosol or cell or cytosol. Histidinol-phosphate transaminase (EC 2.6.1.9), encoded by XOO2257.
- H2O + L-Histidinol phosphate -> L-Histidinol + Phosphate in the cytosol or cell or cytosol. Histidinol-phosphatase (EC 3.1.3.15), encoded by XOO2258.
- H2O + L-Histidinol + 2 Nicotinamide adenine dinucleotide -> 3 H+ + L-Histidine + 2 Nicotinamide adenine dinucleotide - reduced in the cytosol or cell or cytosol. Histidinol dehydrogenase (EC 1.1.1.23), encoded by XOO2256.
- L-Histidine -> H+ + Ammonia + Urocanate in the cytosol or cell or cytosol. HISD (EC 4.3.1.3), encoded by XOO2398.
- H2O + Urocanate -> 4-Imidazolone-5-propanoate + H+ in the cytosol or cell or cytosol. Urocanase (EC 4.2.1.49), encoded by XOO2400.
- 4-Imidazolone-5-propanoate + H2O + H+ -> N-Formimidoyl-L-glutamate in the cytosol or cell or cytosol. Imidazolonepropionase (EC 3.5.2.7), encoded by XOO2396.
- N-Formimidoyl-L-glutamate + H2O + H+ -> Formamide + L-Glutamate in the cytosol or cell or cytosol. Formimidoylglutamase (EC 3.5.3.8), encoded by XOO2399.
- N-Formimidoyl-L-glutamate + H2O -> N-Formyl-L-glutamate + H+ + Ammonia in the cytosol or cell or cytosol. FORGLUIH (EC 3.5.3.13), encoded by XOO2397.
- N-Formyl-L-glutamate + H2O -> Formate + L-Glutamate in the cytosol or cell or cytosol. N-Formyl-L-glutamate amidohydrolase (EC 3.5.1.68), encoded by XOO2399.

Subsystem: Histidine metabolism